MNXR199255: long-chain-acyl-CoA:malonyl-[acyl-carrier protein] C-acyltransferase

Reaction: CO2 (MNXM13) + Long-chain 3-oxoacyl-[acyl-carrier protein] (MNXM1562557) + CoA (MNXM727276) = a long-chain fatty acyl-CoA (MNXM146118) + carboxyacetyl-[acyl-carrier protein] (MNXM731937)
Not balanced or not checked.
Compounds:
- CO2 (MNXM13; chebi:16526), CO2, charge 0, SMILES O=C=O
- Long-chain 3-oxoacyl-[acyl-carrier protein] (MNXM1562557; keggC:C22858), C5H6O2S*2, charge 0, SMILES [*]CCC(=O)CC(=O)S[*]
- CoA (MNXM727276; chebi:57287), C21H32N7O16P3S, charge -4, SMILES CC(C)(COP(=O)([O-])OP(=O)([O-])OC[C@H]1O[C@@H](N2C=NC3=C2N=CN=C3N)[C@H](O)[C@@H]1OP(=O)([O-])[O-])[C@@H](O)C(=O)NCCC(=O)NCCS
- a long-chain fatty acyl-CoA (MNXM146118; chebi:83139), C22H31N7O17P3S*, charge -4, SMILES [*]C(=O)SCCNC(=O)CCNC(=O)[C@H](O)C(C)(C)COP(=O)([O-])OP(=O)([O-])OC[C@H]1O[C@@H](N2C=NC3=C2N=CN=C3N)[C@H](O)[C@@H]1OP(=O)([O-])[O-]
- carboxyacetyl-[acyl-carrier protein] (MNXM731937; chebi:17330), C3H3O3S*, charge 0, SMILES [*]SC(=O)CC(=O)O
EC numbers: 2.3.1.301 (mycobacterial beta-ketoacyl-[acyl carrier protein] synthase III)

The same reaction in each source database:
- KEGG R13257 (long-chain-acyl-CoA:malonyl-[acyl-carrier protein] C-acyltransferase): Long-chain acyl-CoA + Malonyl-[acyl-carrier protein] <=> Long-chain 3-oxoacyl-[acyl-carrier protein] + CoA + CO2
